MNXR196027: reaction in the MetaNetX namespace

Reaction: 2-Hydroxy-6-oxo-6-(2-carboxyphenyl)-hexa-2,4-dienoate = 2,3-Dihydroxy-2'-carboxybiphenyl + O2
Mass and charge balanced.
EC numbers: 1.13.-.-

The same reaction in each source database:
- KEGG R07801: 2,3-Dihydroxy-2'-carboxybiphenyl + Oxygen <=> 2-Hydroxy-6-oxo-6-(2-carboxyphenyl)-hexa-2,4-dienoate
